ModelSEED biochemistry: EC 1.1.99

143 reactions.

R04249 (rxn02963): Ciliatine => 1-Hydroxy-2-aminoethylphosphonate. EC 1.1.99.-; KEGG R04249; not balanced as written (MI:O:1)
MOXXANAU-RXN.c (rxn20211): 2-Chloroethanol + Acceptor <=> 2-Chloroethanal + Donor-H2. EC 1.1.99.-; MetaCyc MOXXANAU-RXN; not balanced as written (CPDFORMERROR)
R221-RXN.c (rxn20682): 1-Octanol + Acceptor <=> 1-Octanal + Donor-H2. EC 1.1.99.-; MetaCyc R221-RXN; not balanced as written (CPDFORMERROR)
R221-RXN.p (rxn20683): 1-Octanol + Acceptor <=> 1-Octanal + Donor-H2. EC 1.1.99.-; MetaCyc R221-RXN; not balanced as written (CPDFORMERROR); obsolete duplicate of rxn20682
R362-RXN.c (rxn20712): Acceptor + 4-nitrobenzyl alcohol <=> 4-nitrobenzaldehyde + Donor-H2. EC 1.1.99.-; MetaCyc R362-RXN; not balanced as written (CPDFORMERROR)
citronellol dehydrogenase (rxn22226): Acceptor + Citronellols <=> Citronellals + Donor-H2. EC 1.1.99.-; MetaCyc RXN-11912; not balanced as written (CPDFORMERROR)
unnamed reaction (rxn40569): Donor-H2 + andilesin B <=> Acceptor + andilesin C. EC 1.1.99.-; MetaCyc RXN-16092; not balanced as written (CPDFORMERROR)
unnamed reaction (rxn42271): (22R,23R)-22,23-Dihydroxycampesterol + Acceptor <=> (22R,23R)-22,23-Dihydroxy-campest-4-en-3-one + Donor-H2. EC 1.1.99.M3; MetaCyc RXN-11533; not balanced as written (CPDFORMERROR)
unnamed reaction (rxn47604): 22alpha-Hydroxy-campesterol + Acceptor <=> 22alpha-Hydroxy-campest-4-en-3-one + Donor-H2. EC 1.1.99.M1; MetaCyc RXN-4226; not balanced as written (CPDFORMERROR)
unnamed reaction (rxn47810): 3-epi-6-Deoxocathasterone + Acceptor <=> 22alpha-Hydroxy-5alpha-campestan-3-one + Donor-H2. EC 1.1.99.M2; MetaCyc RXN-11532; not balanced as written (CPDFORMERROR)
CHLREDRAFT_140509 hypothetical protein  [SP:A8JHB7_CHLRE] (rxn01869): H2O + FAD + Betaine aldehyde <=> H+ + BET + FADH2. EC 1.1.99.1; also called CHLREDRAFT_140509 hypothetical protein [SP:A8JHB7_CHLRE]; Choline:(acceptor) 1-oxidoreductase
choline:acceptor 1-oxidoreductase (rxn05921): Choline + A <=> Betaine aldehyde + AH2. EC 1.1.99.1; KEGG R01025; not balanced as written (MI:H:-2/N:-1/R:-1)
choline dehydrogenase (FAD-dependent) (rxn10062): FAD + Choline <=> Betaine aldehyde + FADH2. EC 1.1.99.1; also called choline dehydrogenase
Choline 1-oxidoreductase (rxn11931): H2O + Pyrroloquinoline-quinone + Betaine aldehyde => H+ + BET + PQQH2. EC 1.1.99.1
Choline:(PQQ) 1-oxidoreductase (rxn11935): Pyrroloquinoline-quinone + Choline => Betaine aldehyde + PQQH2. EC 1.1.99.1
choline:(acceptor) 1-oxidoreductase (rxn19288): Choline + Acceptor <=> Betaine aldehyde + Donor-H2. EC 1.1.99.1; MetaCyc CHD-RXN; also called Choline dehydrogenase; Choline oxidase; choline dehydrogenase; choline oxidase; not balanced as written (CPDFORMERROR)
choline:(acceptor) 1-oxidoreductase (rxn19289): Choline + Acceptor <=> Betaine aldehyde + Donor-H2. EC 1.1.99.1; MetaCyc CHD-RXN; also called Choline dehydrogenase; Choline oxidase; choline dehydrogenase; choline oxidase; not balanced as written (CPDFORMERROR); obsolete duplicate of rxn19288, rxn19290, rxn27753
choline:(acceptor) 1-oxidoreductase (rxn19290): Choline + Acceptor <=> Betaine aldehyde + Donor-H2. EC 1.1.99.1; MetaCyc CHD-RXN; also called Choline dehydrogenase; Choline oxidase; choline dehydrogenase; choline oxidase; not balanced as written (CPDFORMERROR); obsolete duplicate of rxn19288, rxn19289, rxn27753
Choline oxidase (rxn27753): Choline + Acceptor <=> Betaine aldehyde + Donor-H2. EC 1.1.99.1; MetaCyc CHD-RXN; also called Choline dehydrogenase; choline dehydrogenase; choline-cytochrome c reductase; choline:(acceptor) 1-oxidoreductase; not balanced as written (CPDFORMERROR); obsolete duplicate of rxn19288, rxn19289, rxn19290
2-Hydroxyglutarate:(acceptor) 2-oxidoreductase (rxn02519): FAD + 2-Hydroxyglutarate <=> 2-Oxoglutarate + FADH2. EC 1.1.99.2; KEGG R03534; Rhea 25261, 25262, 25263, 25264
(S)-2-hydroxyglutarate:acceptor 2-oxidoreductase (rxn05805): (S)-2-Hydroxyglutarate + A <=> 2-Oxoglutarate + AH2. EC 1.1.99.2; KEGG R00298; also called (S)-2-Hydroxyglutarate:(acceptor) 2-oxidoreductase; not balanced as written (MI:H:-2/N:-1/R:-1)
2-Hydroxyglutarate:(acceptor) 2-oxidoreductase (rxn15407): 2-Oxoglutarate + FADH2 => FAD + (R)-2-Hydroxyglutarate. EC 1.1.99.2; KEGG R03534; Rhea 57168, 57169, 57170, 57171
2-Hydroxyglutarate:(acceptor) 2-oxidoreductase (rxn15408): 2-Oxoglutarate + FADH2 => FAD + (S)-2-Hydroxyglutarate. EC 1.1.99.2; KEGG R03534; Rhea 30087, 30088, 30089, 30090
L-alpha-hydroxyglutarate dehydrogenase (rxn17388): (S)-2-Hydroxyglutarate + Acceptor <=> 2-Oxoglutarate + Donor-H2. EC 1.1.99.2; MetaCyc 2-HYDROXYGLUTARATE-DEHYDROGENASE-RXN; also called (S)-2-hydroxyglutarate:(acceptor) 2-oxidoreductase; (S)-2-hydroxyglutarate:acceptor 2-oxidoreductase; 2-hydroxyglutarate dehydrogenase; L-alpha-hydroxyglutarate:NAD+ 2-oxidoreductase; not balanced as written (CPDFORMERROR)
RXN-8645.c (rxn25052): NAD + 2-HYDROXYGLUTARIC_ACID <=> NADH + 2-Oxoglutarate + H+. EC 1.1.99.2; dG'0 6.5 +/- 0.1 kcal/mol (openTECR); MetaCyc RXN-8645
D-Gluconate:(acceptor) 2-oxidoreductase (rxn01279): FAD + GLCN <=> 2-Dehydro-D-gluconate + FADH2. EC 1.1.99.3; KEGG R01741; MetaCyc RXN-14204; Rhea 30779, 30780, 30781, 30782
D-Gluconate:acceptor 2-oxidoreductase (rxn06034): GLCN + A <=> 2-Dehydro-D-gluconate + AH2. EC 1.1.99.3; KEGG R01742; also called D-Gluconate:(acceptor) 2-oxidoreductase; not balanced as written (MI:H:-2/N:-1/R:-1)
gluconate 2-dehydrogenase (acceptor) (rxn19795): GLCN + Acceptor <=> 2-Dehydro-D-gluconate + Donor-H2. EC 1.1.99.3; MetaCyc GLUCONATE-2-DEHYDROGENASE-RXN; also called 2-ketogluconate reductase; D-gluconate dehydrogenase; D-gluconate dehydrogenase, 2-keto-D-gluconate-yielding; D-gluconate:(acceptor) 2-oxidoreductase; not balanced as written (CPDFORMERROR)
gluconate 2-dehydrogenase (acceptor) (rxn19796): GLCN + Acceptor <=> 2-Dehydro-D-gluconate + Donor-H2. EC 1.1.99.3; MetaCyc GLUCONATE-2-DEHYDROGENASE-RXN; also called 2-ketogluconate reductase; D-gluconate dehydrogenase; D-gluconate dehydrogenase, 2-keto-D-gluconate-yielding; D-gluconate:(acceptor) 2-oxidoreductase; not balanced as written (CPDFORMERROR); obsolete duplicate of rxn19795
sn-Glycerol-3-phosphate:(acceptor) 2-oxidoreductase (rxn05900): Glycerol-3-phosphate + A <=> Glycerone-phosphate + AH2. EC 1.1.99.4, 1.1.99.5; not balanced as written (MI:H:-2/N:-1/R:-1)
2-dehydro-D-gluconate:acceptor 2-oxidoreductase (rxn07186): 2-Dehydro-D-gluconate + A <=> 2,5-diketo-D-gluconate + AH2. EC 1.1.99.4; KEGG R07153; not balanced as written (MI:H:-2/N:-1/R:-1)
dehydrogluconate dehydrogenase (rxn19452): 2-Dehydro-D-gluconate + Acceptor <=> 2,5-diketo-D-gluconate + Donor-H2. EC 1.1.99.4; MetaCyc DEHYDROGLUCONATE-DEHYDROGENASE-RXN; also called 2-dehydro-D-gluconate:acceptor 2-oxidoreductase; 2-keto-D-gluconate dehydrogenase; 2-oxogluconate dehydrogenase; alpha-ketogluconate dehydrogenase; not balanced as written (CPDFORMERROR)
glycerol-3-phosphate dehydrogenase (menaquinone 7) (rxn05739): Glycerol-3-phosphate + Menaquinone 7 <=> Glycerone-phosphate + mql7. EC 1.1.99.5; BiGG G3PD4; not balanced as written (MI:C:-25/H:-42)
glycerol-3-phosphate dehydrogenase (menaquinone-8) (rxn08557): Glycerol-3-phosphate + Menaquinone 8 <=> Glycerone-phosphate + Menaquinol 8. EC 1.1.99.5; BiGG G3PD6; Rhea 29223, 29224, 29225, 29226
glycerol-3-phosphate dehydrogenase (methylmenaquinone 7) (rxn13709): Glycerol-3-phosphate + methylmenaquinone 7 <=> Glycerone-phosphate + methymenaquinol 7. EC 1.1.99.5; BiGG G3PD8
Glycerol-3-phosphate dehydrogenase (rxn27905): Glycerol-3-phosphate + Acceptor <=> Glycerone-phosphate + Donor-H2. EC 1.1.99.5; not balanced as written (CPDFORMERROR)
Glycerol-3-phosphate dehydrogenase (rxn27907): Glycerol-3-phosphate + Acceptor <=> Glycerone-phosphate + Donor-H2. EC 1.1.99.5; not balanced as written (CPDFORMERROR); obsolete duplicate of rxn27905, rxn37684
Glycerol-3-phosphate dehydrogenase (rxn37684): Glycerol-3-phosphate + Acceptor <=> Glycerone-phosphate + Donor-H2. EC 1.1.99.5; not balanced as written (CPDFORMERROR); obsolete duplicate of rxn27905, rxn27907
Glycerol-3-phosphate dehydrogenase (rxn38988): Glycerol-3-phosphate + coenzyme-Q7 => Glycerone-phosphate + ubiquinol(7). EC 1.1.99.5
Glycerol-3-phosphate dehydrogenase (rxn38990): Glycerol-3-phosphate + Ubiquinone-6 => Glycerone-phosphate + Ubiquinol-6. EC 1.1.99.5; MetaCyc RXN0-5258-Yea
(R)-2-hydroxy-acid:acceptor 2-oxidoreductase (rxn05804): D-Lactate + A <=> Pyruvate + AH2. EC 1.1.99.6; KEGG R00297; also called (R)-2-Hydroxy-acid:(acceptor) 2-oxidoreductase; not balanced as written (MI:H:-2/N:-1/R:-1)
D-2-hydroxy acid dehydrogenase (rxn19363): D-Lactate + Acceptor <=> Pyruvate + Donor-H2. EC 1.1.99.6; MetaCyc D-2-HYDROXY-ACID-DEHYDROGENASE-RXN; also called (R)-2-hydroxy-acid:(acceptor) 2-oxidoreductase; (R)-2-hydroxy-acid:acceptor 2-oxidoreductase; D-2-hydroxy-acid dehydrogenase; not balanced as written (CPDFORMERROR)
D-2-HYDROXY-ACID-DEHYDROGENASE-RXN.d (rxn38068): D-Lactate + Acceptor <=> Pyruvate + Donor-H2. EC 1.1.99.6; MetaCyc D-2-HYDROXY-ACID-DEHYDROGENASE-RXN; also called (R)-2-hydroxy-acid:(acceptor) 2-oxidoreductase; (R)-2-hydroxy-acid:acceptor 2-oxidoreductase; D-2-hydroxy acid dehydrogenase; D-2-hydroxy-acid dehydrogenase; not balanced as written (CPDFORMERROR); obsolete duplicate of rxn19363
(S)-Lactate:oxaloacetate oxidoreductase (rxn01054): Oxaloacetate + L-Lactate <=> Pyruvate + L-Malate. EC 1.1.99.7; dG'0 -0.6 +/- 0.4 kcal/mol (openTECR); KEGG R01447; MetaCyc LACTATE-MALATE-TRANSHYDROGENASE-RXN; Rhea 10984, 10985, 10986, 10987; also called lactate-malate transhydrogenase; malate-lactate transhydrogenase
rxn00847 (rxn00847): Pyrroloquinoline-quinone + Methanol <=> Formaldehyde + PQQH2. EC 1.1.99.8
rxn01796 (rxn01796): Formate + Cytochrome c <=> Formaldehyde + Cytochrome c2+. EC 1.1.99.8; not balanced as written (MI:H:1/O:-1|CI:1)
quinohemoprotein alcohol dehydrogenase (rxn12745): O2 + 2 Formaldehyde + 2 Cytochrome c2+ <=> 2 Formate + 2 H+ + 2 Cytochrome c. EC 1.1.99.8
Primary alcohol:(acceptor) oxidoreductase (rxn01397): O2 + Pyridoxol => H2O2 + Isopyridoxal. EC 1.1.99.9; KEGG R01910
pyridoxine:(acceptor) 5-oxidoreductase (rxn07187): Pyridoxol + A <=> Isopyridoxal + AH2. EC 1.1.99.9; KEGG R07154; not balanced as written (MI:H:-2/N:-1/R:-1)
pyridoxol 5-dehydrogenase (rxn20641): Pyridoxol + Acceptor <=> Isopyridoxal + Donor-H2. EC 1.1.99.9; MetaCyc PYRIDOXINE-5-DEHYDROGENASE-RXN; also called pyridoxal-5-dehydrogenase; pyridoxin 5-dehydrogenase; pyridoxine 5'-dehydrogenase; pyridoxine 5-dehydrogenase; not balanced as written (CPDFORMERROR)
D-glucose:acceptor 1-oxidoreductase (rxn05806): D-Glucose + A <=> Gluconolactone + AH2. EC 1.1.99.10, 1.1.99.35; KEGG R00305, R10411; also called D-Glucose:(pyrroloquinone-quinone) 1-oxidoreductase; not balanced as written (MI:H:-2/N:-1/R:-1)
D-glucose:acceptor 1-oxidoreductase (rxn15031): beta-D-Glucose + A <=> Gluconolactone + AH2. EC 1.1.99.10; KEGG R00305; not balanced as written (MI:H:-2/N:-1/R:-1)
D-glucose:acceptor 1-oxidoreductase (rxn15032): A + alpha-D-Glucose <=> Gluconolactone + AH2. EC 1.1.99.10; KEGG R00305; not balanced as written (MI:H:-2/N:-1/R:-1)
glucose dehydrogenase (acceptor) (rxn19815): beta-D-Glucose + Acceptor <=> Gluconolactone + Donor-H2. EC 1.1.99.10; MetaCyc GLUCOSE-DEHYDROGENASE-ACCEPTOR-RXN; also called D-glucose:(acceptor) 1-oxidoreductase; D-glucose:acceptor 1-oxidoreductase; glucose dehydrogenase (Aspergillus); glucose dehydrogenase (decarboxylating); not balanced as written (CPDFORMERROR)
D-fructose:acceptor 5-oxidoreductase (rxn05905): D-Fructose + A <=> 5-Dehydro-D-fructose + AH2. EC 1.1.99.11; KEGG R00873; also called D-Fructose:(acceptor) 5-oxidoreductase; not balanced as written (MI:H:-2/N:-1/R:-1)
L-Sorbose:acceptor 5-oxidoreductase (rxn06026): L-Sorbose + A <=> 5-Dehydro-D-fructose + AH2. EC 1.1.99.12; KEGG R01696; also called L-Sorbose:(acceptor) 5-oxidoreductase; not balanced as written (MI:H:-2/N:-1/R:-1)
sorbose dehydrogenase (rxn27206): L-Sorbose + Acceptor <=> 5-Dehydro-D-fructose + Donor-H2. EC 1.1.99.12; MetaCyc SORBOSE-DEHYDROGENASE-RXN; also called L-sorbose:(acceptor) 5-oxidoreductase; L-sorbose:acceptor 5-oxidoreductase; not balanced as written (CPDFORMERROR)
unnamed reaction (rxn48454): Acceptor + keto-L-sorbose <=> 5-Dehydro-D-fructose + Donor-H2. EC 1.1.99.12; MetaCyc SORBOSE-DEHYDROGENASE-RXN; not balanced as written (CPDFORMERROR)
Sucrose:(acceptor) 3-oxidoreductase (rxn00580): FAD + Sucrose <=> FADH2 + 3-Ketosucrose. EC 1.1.99.13; KEGG R00807, R06233
Lactose:(acceptor) 3-oxidoreductase (rxn01229): FAD + LACT <=> FADH2 + 3-Ketolactose. EC 1.1.99.13
Sucrose:(acceptor) 3-oxidoreductase (rxn05898): Sucrose + A <=> 3-Ketosucrose + AH2. EC 1.1.99.13; KEGG R00808; not balanced as written (MI:H:-2/N:-1/R:-1)
rxn07077 (rxn07077): FADH2 => FAD + 2 H+. EC 1.1.99.13; dG'0 -20.2 +/- 2.1 kcal/mol (dGPredictor); not balanced as written (CI:-2)
Lactose:(acceptor) 3-oxidoreductase (rxn14171): LACT + A <=> 3-Ketolactose + AH2. EC 1.1.99.13; KEGG R01680, R06219; also called lactose:acceptor 3-oxidoreductase; not balanced as written (MI:H:-2/N:-1/R:-1)
Lactose:(acceptor) 3-oxidoreductase (rxn15232): beta-Lactose + A <=> 3-Ketolactose + AH2. EC 1.1.99.13; KEGG R01680; not balanced as written (MI:H:-2/N:-1/R:-1)
hexopyranoside-cytochrome c oxidoreductase (rxn19816): Sucrose + Acceptor <=> 3-Ketosucrose + Donor-H2. EC 1.1.99.13; MetaCyc GLUCOSIDE-3-DEHYDROGENASE-RXN, RXN-22804; also called D-aldohexopyranoside dehydrogenase; D-aldohexoside:(acceptor) 3-oxidoreductase; D-aldohexoside:acceptor 3-oxidoreductase; D-aldohexoside:cytochrome c oxidoreductase; not balanced as written (CPDFORMERROR)
D-aldohexopyranoside dehydrogenase (rxn20021): LACT + Acceptor <=> 3-Ketolactose + Donor-H2. EC 1.1.99.13; MetaCyc LACTOSE-DEHYDRO-RXN, RXN-22811; also called Glucoside 3-dehydrogenase; not balanced as written (CPDFORMERROR)
glycolate:acceptor 2-oxidoreductase (rxn05851): Glycolate + A <=> Glyoxalate + AH2. EC 1.1.99.14; KEGG R00476; also called Glycolate:(acceptor) 2-oxidoreductase; not balanced as written (MI:H:-2/N:-1/R:-1)
Glycolate:(FAD) 2-oxidoreductase (rxn11933): Glyoxalate + FADH2 => FAD + Glycolate. EC 1.1.99.14
glycolate:(acceptor) 2-oxidoreductase (rxn19863): Glycolate + Acceptor <=> Glyoxalate + Donor-H2. EC 1.1.99.14; MetaCyc GLYCOLATEDEHYDRO-RXN; also called Glycolate dehydrogenase; Glycolate oxidoreductase; Glycolic acid dehydrogenase; glycolate dehydrogenase; not balanced as written (CPDFORMERROR)
Glycolate dehydrogenase (rxn27911): Glycolate + Acceptor <=> Glyoxalate + Donor-H2. EC 1.1.99.14; MetaCyc GLYCOLATEDEHYDRO-RXN; also called Glycolate oxidoreductase; Glycolic acid dehydrogenase; glycolate oxidoreductase; glycolate:(acceptor) 2-oxidoreductase; not balanced as written (CPDFORMERROR); obsolete duplicate of rxn19863
unnamed reaction (rxn40571): Glycolate + ETR-Quinones <=> Glyoxalate + ETR-Quinols. EC 1.1.99.14; MetaCyc RXN0-7229
Malate dehydrogenase (menaquinone 8 as acceptor) (rxn08901): L-Malate + Menaquinone 8 <=> Oxaloacetate + Menaquinol 8. EC 1.1.99.16; BiGG MDH3; Rhea 29087, 29088, 29089, 29090
MDH4 (rxn10985): L-Malate + Menaquinone6 <=> Oxaloacetate + Menaquinol6. EC 1.1.99.16; also called Malatedehydrogenase-menaquinone6asacceptor
Malate dehydrogenase (acceptor) (rxn27977): L-Malate + Acceptor <=> Oxaloacetate + Donor-H2. EC 1.1.99.16; not balanced as written (CPDFORMERROR)
Cellobiose:oxygen 1-oxidoreductase (rxn01050): O2 + CELB => H2O2 + Cellobiose-1,5-lactone. EC 1.1.99.18; KEGG R01442; Rhea 59316, 59317, 59318, 59319
Cellobiose:quinone 1-oxidoreductase (rxn01700): CELB + Chinone => Quinol + Cellobiose-1,5-lactone. EC 1.1.99.18; KEGG R02365
Cellobiose:(acceptor) 1-oxidoreductase (rxn06001): CELB + A <=> Cellobiose-1,5-lactone + AH2. EC 1.1.99.18; KEGG R01443; not balanced as written (MI:H:-2/N:-1/R:-1)
rxn07085 (rxn07085): O2 + 2 H+ => H2O2. EC 1.1.99.18; dG'0 -17.0 +/- 0.0 kcal/mol (Group contribution); not balanced as written (CI:-2)
rxn07086 (rxn07086): A <=> AH2. EC 1.1.99.18; not balanced as written (MI:N:-1/R:-1)
rxn07087 (rxn07087): 2 H+ + Chinone => Quinol. EC 1.1.99.18; not balanced as written (CI:-2)
Cellobiose:oxygen 1-oxidoreductase (rxn15197): O2 + alpha-Cellobiose => H2O2 + Cellobiose-1,5-lactone. EC 1.1.99.18; KEGG R01442
Cellobiose:oxygen 1-oxidoreductase (rxn15198): O2 + beta-Cellobiose => H2O2 + Cellobiose-1,5-lactone. EC 1.1.99.18; KEGG R01442
Cellobiose:(acceptor) 1-oxidoreductase (rxn15199): alpha-Cellobiose + A <=> Cellobiose-1,5-lactone + AH2. EC 1.1.99.18; KEGG R01443; not balanced as written (MI:H:-2/N:-1/R:-1)
Cellobiose:(acceptor) 1-oxidoreductase (rxn15200): beta-Cellobiose + A <=> Cellobiose-1,5-lactone + AH2. EC 1.1.99.18; KEGG R01443; not balanced as written (MI:H:-2/N:-1/R:-1)
Cellobiose:quinone 1-oxidoreductase (rxn15322): alpha-Cellobiose + C15602 <=> Cellobiose-1,5-lactone + p-Hydroquinone. EC 1.1.99.18; KEGG R02365; not balanced as written (CPDFORMERROR)
Cellobiose:quinone 1-oxidoreductase (rxn15323): beta-Cellobiose + C15602 <=> Cellobiose-1,5-lactone + p-Hydroquinone. EC 1.1.99.18; KEGG R02365; not balanced as written (CPDFORMERROR)
cellobiose oxidoreductase (rxn19278): beta-Cellobiose + Acceptor <=> Cellobiose-1,5-lactone + Donor-H2. EC 1.1.99.18; MetaCyc CELLOBIOSE-DEHYDROGENASE-ACCEPTOR-RXN; also called CBOR; CDH; Phanerochaete chrysosporium cellobiose oxidoreductase; cellobiose dehydrogenase; not balanced as written (CPDFORMERROR)
primary alcohol:acceptor oxidoreductase (rxn05884): 1-Alcohol + A <=> AH2 + RCHO. EC 1.1.99.20; KEGG R00639; also called Alkan-1-ol dehydrogenase (acceptor); not balanced as written (MI:H:-2/N:-1/R:-1)
alkan-1-ol:acceptor oxidoreductase (rxn19131): Acceptor + Primary-Alcohols <=> Aldehydes + Donor-H2. EC 1.1.99.20; MetaCyc ALKAN-1-OL-DEHYDROGENASE-ACCEPTOR-RXN; also called alkan-1-ol dehydrogenase (acceptor); alkan-1-ol:(acceptor) oxidoreductase; polyethylene glycol dehydrogenase; not balanced as written (CPDFORMERROR)
D-Sorbitol:(acceptor) 1-oxidoreductase (rxn02092): FAD + Sorbitol <=> L-Sorbose + FADH2. EC 1.1.99.21; KEGG R02925; BiGG SORD_D
D-Sorbitol:(acceptor) 1-oxidoreductase (rxn06027): Sorbitol + A <=> L-Sorbose + AH2. EC 1.1.99.21; KEGG R01697; not balanced as written (MI:H:-2/N:-1/R:-1)
D-sorbitol:(acceptor) 1-oxidoreductase (rxn19380): Sorbitol + Acceptor <=> L-Sorbose + Donor-H2. EC 1.1.99.21; MetaCyc D-SORBITOL-DEHYDROGENASE-RXN; also called D-sorbitol dehydrogenase (acceptor); D-sorbitol:acceptor 1-oxidoreductase; not balanced as written (CPDFORMERROR)
D-sorbitol:(acceptor) 1-oxidoreductase (rxn19381): Sorbitol + Acceptor <=> L-Sorbose + Donor-H2. EC 1.1.99.21; MetaCyc D-SORBITOL-DEHYDROGENASE-RXN; also called D-sorbitol dehydrogenase (acceptor); D-sorbitol:acceptor 1-oxidoreductase; not balanced as written (CPDFORMERROR); obsolete duplicate of rxn19380
unnamed reaction (rxn44077): Sorbitol + Acceptor <=> Donor-H2 + keto-L-sorbose. EC 1.1.99.21; MetaCyc D-SORBITOL-DEHYDROGENASE-RXN; not balanced as written (CPDFORMERROR)
Glycerol:(acceptor) 1-oxidoreductase (rxn05925): Glycerol + A <=> Glycerone + AH2. EC 1.1.99.22; KEGG R01045; also called glycerol:acceptor 2-oxidoreductase; not balanced as written (MI:H:-2/N:-1/R:-1)
glycerol dehydrogenase (acceptor) (rxn19851): Glycerol + Acceptor <=> Glycerone + Donor-H2. EC 1.1.99.22; MetaCyc GLYCEROL-DEHYDROGENASE-ACCEPTOR-RXN; also called glycerol:(acceptor) 1-oxidoreductase; glycerol:acceptor 1-oxidoreductase; not balanced as written (CPDFORMERROR)
(S)-3-Hydroxybutanoate:2-oxoglutarate oxidoreductase (rxn02306): 2-Oxoglutarate + (S)-3-Hydroxybutanoate <=> Acetoacetate + (R)-2-Hydroxyglutarate. EC 1.1.99.24; dG'0 -2.5 +/- 1.3 kcal/mol (Group contribution); KEGG R03225; MetaCyc HYDROXYACID-OXOACID-TRANSHYDROGENASE-RXN; Rhea 23048, 23049, 23050, 23051; also called hydroxyacid-oxoacid transhydrogenase; transhydrogenase, hydroxy acid-oxo acid
unnamed reaction (rxn40978): 2-Oxoglutarate + 4-Hydroxybutanoate <=> 4-Oxobutanoate + (R)-2-Hydroxyglutarate. EC 1.1.99.24; dG'0 -6.6 +/- 0.7 kcal/mol (eQuilibrator); MetaCyc RXN-14300; Rhea 24734, 24735, 24736, 24737
3-Hydroxycyclohexanone:acceptor 1-oxidoreductase (rxn06343): 3-Hydroxycyclohexanone + A <=> Dihydroresorcinol + AH2. EC 1.1.99.26; KEGG R03212; not balanced as written (MI:H:-3/N:-1/R:-1|CI:-1)
3-hydroxycyclohexanone dehydrogenase (rxn17756): 3-Hydroxycyclohexanone + Acceptor <=> Dihydroresorcinol + Donor-H2. EC 1.1.99.26; MetaCyc 3-HYDROXYCYCLOHEXANONE-DEHYDROGENASE-RXN; also called 3-hydroxycyclohexanone:acceptor 1-oxidoreductase; not balanced as written (CPDFORMERROR)
(R)-Pantolactone:acceptor oxidoreductase (flavin-containing) (rxn06327): (R)-Pantolactone + A <=> 2-Dehydropantolactone + AH2. EC 1.1.99.27; KEGG R03156; not balanced as written (MI:H:-2/N:-1/R:-1)
2-dehydropantolactone reductase (flavin) (rxn16993): (R)-Pantolactone + Acceptor <=> 2-Dehydropantolactone + Donor-H2. EC 1.1.99.27; MetaCyc 1.1.99.27-RXN; also called (R)-pantolactone dehydrogenase (flavin); (R)-pantolactone:acceptor oxidoreductase (flavin-containing); (R)-pantoyllactone dehydrogenase (flavin); 2-dehydropantoyl-lactone reductase (flavin); not balanced as written (CPDFORMERROR)
unnamed reaction (rxn42154): (R)-Pantolactone + Acceptor <=> Donor-H2. EC 1.1.99.27; MetaCyc 1.1.99.27-RXN; not balanced as written (CPDFORMERROR)
D-Glucose:D-fructose oxidoreductase (rxn00633): D-Glucose + D-Fructose <=> Gluconolactone + Sorbitol. EC 1.1.99.28; dG'0 -3.9 +/- 0.4 kcal/mol (eQuilibrator); KEGG R00874; MetaCyc 1.1.99.28-RXN; Rhea 20637, 20638, 20639, 20640
D-Glucose:D-fructose oxidoreductase (rxn15082): D-Fructose + beta-D-Glucose <=> Gluconolactone + Sorbitol. EC 1.1.99.28; dG'0 -4.1 +/- 0.5 kcal/mol (eQuilibrator); KEGG R00874; MetaCyc 1.1.99.28-RXN; also called glucose-fructose oxidoreductase
D-Glucose:D-fructose oxidoreductase (rxn15083): D-Fructose + alpha-D-Glucose <=> Gluconolactone + Sorbitol. EC 1.1.99.28; dG'0 -4.1 +/- 0.5 kcal/mol (eQuilibrator); KEGG R00874
D-glucose:D-fructose oxidoreductase (rxn16994): D-Fructose + beta-D-Glucose <=> Gluconolactone + Sorbitol. EC 1.1.99.28; dG'0 -4.1 +/- 0.5 kcal/mol (eQuilibrator); KEGG R00874; MetaCyc 1.1.99.28-RXN; also called glucose-fructose oxidoreductase; obsolete duplicate of rxn15082, rxn16995
D-glucose:D-fructose oxidoreductase (rxn16995): D-Fructose + beta-D-Glucose <=> Gluconolactone + Sorbitol. EC 1.1.99.28; dG'0 -4.1 +/- 0.5 kcal/mol (eQuilibrator); KEGG R00874; MetaCyc 1.1.99.28-RXN; also called glucose-fructose oxidoreductase; obsolete duplicate of rxn15082, rxn16994
D-glucose:D-fructose oxidoreductase (rxn35606): beta-D-Glucose + beta-D-Fructose <=> Gluconolactone + Sorbitol. EC 1.1.99.28; dG'0 -4.7 +/- 0.8 kcal/mol (eQuilibrator); MetaCyc 1.1.99.28-RXN; also called glucose-fructose oxidoreductase
D-glucose:D-fructose oxidoreductase (rxn35607): beta-D-Glucose + beta-D-Fructose <=> Gluconolactone + Sorbitol. EC 1.1.99.28; dG'0 -4.7 +/- 0.8 kcal/mol (eQuilibrator); MetaCyc 1.1.99.28-RXN; also called glucose-fructose oxidoreductase; obsolete duplicate of rxn35606
pyranose:acceptor oxidoreductase (rxn07244): A + Pyranose <=> AH2 + 2-Dehydropyranose. EC 1.1.99.29; KEGG R07347; not balanced as written (CPDFORMERROR)
pyranoside:acceptor oxidoreductase (rxn07245): A + Pyranoside <=> AH2 + 3-Dehydropyranoside. EC 1.1.99.29; KEGG R07348; not balanced as written (CPDFORMERROR)
pyranose dehydrogenase (acceptor) (rxn24532): Acceptor + Pyranoses <=> 2-Dehydropyranoses + Donor-H2. EC 1.1.99.29; MetaCyc RXN-7961; not balanced as written (CPDFORMERROR)
pyranose dehydrogenase (acceptor) (rxn24533): Acceptor + Pyranosides <=> 3-Dehydropyranosides + Donor-H2. EC 1.1.99.29; MetaCyc RXN-7962; also called PDH; pyranose dehydrogenase; pyranose-quinone oxidoreductase; pyranose:acceptor oxidoreductase; not balanced as written (CPDFORMERROR)
pyranose dehydrogenase (acceptor) (rxn24534): Acceptor + Pyranoses <=> 23-Didehydropyranoses + Donor-H2. EC 1.1.99.29; MetaCyc RXN-7963; also called PDH; pyranose dehydrogenase; pyranose-quinone oxidoreductase; pyranose:acceptor oxidoreductase; not balanced as written (CPDFORMERROR)
pyranose dehydrogenase (acceptor) (rxn24535): Acceptor + Pyranoses <=> 3-Dehydropyranoses + Donor-H2. EC 1.1.99.29; MetaCyc RXN-7965; also called PDH; pyranose dehydrogenase; pyranose-quinone oxidoreductase; pyranose:acceptor oxidoreductase; not balanced as written (CPDFORMERROR)
pyranose dehydrogenase (acceptor) (rxn24536): Acceptor + Pyranosides <=> 34-Didehydropyranosides + Donor-H2. EC 1.1.99.29; MetaCyc RXN-7966; also called PDH; pyranose dehydrogenase; pyranose-quinone oxidoreductase; pyranose:acceptor oxidoreductase; not balanced as written (CPDFORMERROR)
unnamed reaction (rxn41150): D-Hexose + Acceptor <=> 3-Dehydropyranoses + Donor-H2. EC 1.1.99.29; MetaCyc RXN-7965; not balanced as written (CPDFORMERROR)
(2R)-hydroxy-carboxylate:acceptor oxidoreductase (rxn07188): A + (2R)-Hydroxy-carboxylate <=> AH2 + 2-Oxo acid. EC 1.1.99.30; KEGG R07155; not balanced as written (MI:H:-3/N:-1/R:-1|CI:-1)
HVOR (rxn16996): 2R-hydroxy-carboxylates + Acceptor <=> H+ + 2-Oxo-carboxylates + Donor-H2. EC 1.1.99.30; MetaCyc 1.1.99.30-RXN; also called (2R)-hydroxy-carboxylate:acceptor oxidoreductase; (2R)-hydroxycarboxylate-viologen-oxidoreductase; 2-oxo-acid reductase; 2-oxoacid reductase; not balanced as written (CPDFORMERROR)
unnamed reaction (rxn43684): (R)-2-Hydroxyacid + Acceptor <=> 2-Oxo-carboxylates + Donor-H2. EC 1.1.99.30; MetaCyc 1.1.99.30-RXN; not balanced as written (CPDFORMERROR)
(S)-2-hydroxy-2-phenylacetate:acceptor 2-oxidoreductase (rxn06486): (S)-Mandelate + A <=> Benzoylformate + AH2. EC 1.1.99.31; KEGG R03793; not balanced as written (MI:H:-2/N:-1/R:-1)
R04160 (rxn06609): (S)-4-Hydroxymandelate + A <=> 4-Hydroxybenzoylformate + AH2. EC 1.1.99.31; KEGG R04160; not balanced as written (MI:H:-2/N:-1/R:-1)
(S)-2-hydroxy-2-phenylacetate:acceptor 2-oxidoreductase (rxn07479): FMN + (S)-Mandelate <=> FMNH2 + Benzoylformate. EC 1.1.99.31; KEGG R07664
(S)-mandelate dehydrogenase (rxn20168): (S)-Mandelate + Acceptor <=> Benzoylformate + Donor-H2. EC 1.1.99.31; MetaCyc MANDELATE-DEHYDROGENASE-RXN; also called (S)-2-hydroxy-2-phenylacetate:acceptor 2-oxidoreductase; MDH; not balanced as written (CPDFORMERROR)
(S)-mandelate dehydrogenase (rxn20169): (S)-Mandelate + Acceptor <=> Benzoylformate + Donor-H2. EC 1.1.99.31; MetaCyc MANDELATE-DEHYDROGENASE-RXN; also called (S)-2-hydroxy-2-phenylacetate:acceptor 2-oxidoreductase; MDH; not balanced as written (CPDFORMERROR); obsolete duplicate of rxn20168
L-sorbose:acceptor 1-oxidoreductase (rxn16395): L-Sorbose + A <=> AH2 + L-Sorbosone. EC 1.1.99.32; KEGG R09551; not balanced as written (MI:H:-2/N:-1/R:-1)
L-sorbose 1-dehydrogenase (rxn25145): L-Sorbose + Acceptor <=> L-Sorbosone + Donor-H2. EC 1.1.99.32; MetaCyc RXN-8782; also called L-sorbose:acceptor 1-oxidoreductase; SDH; not balanced as written (CPDFORMERROR)
L-sorbose 1-dehydrogenase (rxn25146): L-Sorbose + Acceptor <=> L-Sorbosone + Donor-H2. EC 1.1.99.32; MetaCyc RXN-8782; also called L-sorbose:acceptor 1-oxidoreductase; SDH; not balanced as written (CPDFORMERROR); obsolete duplicate of rxn25145
unnamed reaction (rxn42587): Acceptor + keto-L-sorbose <=> L-Sorbosone + Donor-H2. EC 1.1.99.32; MetaCyc RXN-8782; not balanced as written (CPDFORMERROR)
formate:acceptor oxidoreductase (rxn16325): Formate + A <=> CO2 + AH2. EC 1.1.99.33; KEGG R09481; not balanced as written (MI:H:-1/N:-1/R:-1|CI:1)
formate:acceptor oxidoreductase (rxn26046): Formate + H+ + Acceptor <=> CO2 + Donor-H2. EC 1.1.99.33, 1.17.99.7; MetaCyc RXN0-3281; also called FDH-H; FDH-O; FDHH; formate dehydrogenase (acceptor); not balanced as written (CPDFORMERROR)
soluble quinoprotein glucose dehydrogenase (rxn21645): Acceptor + D-Glucose <=> Gluconolactone + Donor-H2. EC 1.1.99.35; MetaCyc RXN-11334; also called D-glucose:acceptor oxidoreductase; glucose dehydrogenase (PQQ-dependent); sGDH; soluble glucose dehydrogenase; not balanced as written (CPDFORMERROR)
unnamed reaction (rxn43580): D-Glucose + Acceptor <=> Gluconolactone + Donor-H2. EC 1.1.99.35; MetaCyc RXN-11334; not balanced as written (CPDFORMERROR)
ethanol:N,N-dimethyl-4-nitrosoaniline oxidoreductase (rxn16396): Ethanol + N,N-Dimethyl-4-nitrosoaniline <=> Acetaldehyde + 4-(Hydroxylamino)-N,N-dimethylaniline. EC 1.1.99.36; KEGG R09552; MetaCyc RXN-11454; Rhea 27538, 27539, 27540, 27541; also called NDMA-dependent alcohol dehydrogenase; nicotinoprotein alcohol dehydrogenase; np-ADH
unnamed reaction (rxn43639): Ethanol + Acceptor <=> Acetaldehyde + Donor-H2. EC 1.1.99.36; MetaCyc RXN-11454, RXN-21246; not balanced as written (CPDFORMERROR)
methanol:N,N-dimethyl-4-nitrosoaniline oxidoreductase (rxn16397): Methanol + N,N-Dimethyl-4-nitrosoaniline <=> Formaldehyde + 4-(Hydroxylamino)-N,N-dimethylaniline. EC 1.1.99.37; KEGG R09553; MetaCyc RXN-11451; Rhea 27542, 27543, 27544, 27545; also called NDMA-dependent methanol dehydrogenase; nicotinoprotein methanol dehydrogenase
unnamed reaction (rxn44933): Methanol + Acceptor <=> Formaldehyde + Donor-H2. EC 1.1.99.37; MetaCyc RXN-11451, RXN-21247; not balanced as written (CPDFORMERROR)
(R)-2-hydroxyglutarate:acceptor 2-oxidoreductase (rxn40333): (R)-2-Hydroxyglutarate + A <=> 2-Oxoglutarate + AH2. EC 1.1.99.39; KEGG R10575; not balanced as written (MI:H:-2/N:-1/R:-1)
unnamed reaction (rxn42903): (R)-2-Hydroxyglutarate + Acceptor <=> 2-Oxoglutarate + Donor-H2. EC 1.1.99.39; MetaCyc RXN-14932; not balanced as written (CPDFORMERROR)
unnamed reaction (rxn41213): Pyruvate + (R)-2-Hydroxyglutarate <=> 2-Oxoglutarate + D-Lactate. EC 1.1.99.40; dG'0 0.9 +/- 0.8 kcal/mol (eQuilibrator); MetaCyc RXN-18432; Rhea 51608, 51609, 51610, 51611
unnamed reaction (rxn46171): Acceptor + (3R)-3-hydroxy-2,3-dihydrotabersonine <=> Donor-H2 + (3R)-3-hydroxy-1,2-didehydro-2,3-dihydrotabersonine. EC 1.1.99.41; MetaCyc RXN-18621; not balanced as written (CPDFORMERROR)
unnamed reaction (rxn46994): 4-Pyridoxate + Acceptor <=> 5-formyl-3-hydroxy-2-methylpyidine-4-carboxylate + Donor-H2. EC 1.1.99.42; MetaCyc RXN-8757; not balanced as written (CPDFORMERROR)